MNXR204163: reaction in the MetaNetX namespace

Reaction: 1-acyl-sn-glycerol 3-phosphate(2-) + Dodecanoyl-ACP (n-C12:0ACP) = acyl carrier protein + 1,2-didodecanoyl-sn-glycerol 3-phosphate
Not balanced or not checked.

The same reaction in each source database:
- VMH AGPAT120: Dodecanoyl-ACP (n-C12:0ACP) + 1-acyl-sn-glycerol 3-phosphate(2-) => acyl carrier protein + 1,2-didodecanoyl-sn-glycerol 3-phosphate
